Candidate Homo sapiens genes, from OCR of the figure and alias matching: SLX4IP, SLX4, PIAS1, RBPJ, TERT, HEY2, HES1
Candidate Mus musculus genes, from OCR of the figure and alias matching: Slx4ip, Slx4, Pias1, Rbpj, Tert, Hey2, Hes1, gs, Gs

Caption: SLX4IP facilitates recruitment of PIAS1 to the SLX4 scaffold and promotes SUMOylation (S) of RAP1. SUMOylated RAP1 is exported from the nucleus to the cytoplasm, where it interacts with IKKβ (as part of the heterotrimeric IKK complex), stimulating NF-κB nuclear translocation via IκBα phosphorylation and degradation. Once in the nucleus, NF-κB increases Jagged-1 transcription while simultaneously suppressing TERT. Jagged-1 binds to Notch receptors on neighboring cells, which liberates the Notch intracellular domain (NICD) through activation of the γ-secretase (GS) pathway. NICD is a transcription factor that recognizes its targets by binding with additional transcriptional co-activators (RBPJ and MAML). These targets comprise a host of transcription factors (for example, Hes1 and Hey2) that directly coordinate the cellular Notch response. This response includes the modulation of ALT-associated gene expression as well as other features of ALT, such as APB formation. In the absence of SLX4IP, RAP1 fails to be SUMOylated and bind to IKKβ, which diminishes both NF-κB and Notch signaling, thereby removing repression of TERT and dampening Notch-driven activation of ALT. In this way, SLX4IP promotes ALT, and we hypothesize that it controls telomere plasticity through its role in directing PIAS1-mediated SUMOylation of RAP1.
Paper: SLX4IP promotes RAP1 SUMOylation by PIAS1 to coordinate telomere maintenance through NF-κB and Notch signaling. Nathaniel J. Robinson, et al. Sci Signal. ;14(689):eabe9613. PMC8353884, F7
Pathway figure: Proposed Model of IKK:NFKB:Notch Signaling Control by SLX4IP and RAP1
